Organism: Homo sapiens

Ligands in cell-cell communication lists:
TEK (Angiopoietin-1 receptor): listed by HPMR (via LIANA); most lists have ligand and receptor the other way round

Receptor: ANGPT1
Protein name: Angiopoietin-1